DYNLL2 (dynein, light chain, LC8-type 2)
Signalling relations curated in SPIKE. Organism: Homo sapiens.

Downstream: DYNLL2 inhibits (-) BMF by physical interaction [Cory S 2002, PMID 12209154]
Interacts with: DYNC1I1 (IP) [PMID 16189514]; EWSR1 (IP) [PMID 16189514, 16713569]; THAP10 (IP) [PMID 16189514]; DYNLL1 (Y2H) [PMID 17145710]; GPRIN2 (IP) [PMID 16189514]; XIAP (IP) [PMID 16189514]; DNAL4 (IP) [PMID 16189514]; HOMER3 (IP) [PMID 16189514]; RPS14 (IP) [PMID 16713569]